Albino phenotype of ‘HJY’ might be modulated by a plastid retrograde signaling pathway
Shading-Dependent Greening Process of the Leaves in the Light-Sensitive Albino Tea Plant ‘Huangjinya’: Possible Involvement of the Light-Harvesting Complex II Subunit of Photosystem II in the Phenotypic Characteristic. Ying-Qi Wang, et al. Int J Mol Sci. 2023 Jun;24(12). PMC10298860, F11

The Albino phenotype of ‘HJY’ might be modulated by a plastid retrograde signaling pathway. The albino phenotype of ‘HJY’ grown under natural light might be mainly attributed to the abnormal assembly of the thylakoid structure, which was induced by the lack of LHCII subunits, especially the Lhcb1. The low level of LHCII subunits was due to the suppressed expression of the relevant genes which was modulated by the GUN1-PTM-ABI4 pathway. The black arrow (→) indicated the acceleration, the black blunt line (┤) indicated the inhibition and other arrows indicated the metabolism processing or delivery pathway. 14-3-3, 14-3-3 domain-containing protein; GUN1, GENOMES UNCOUPLED 1; PTM, PHD type transcription factor with transmembrane domains; ABI4, ABSCISIC ACID INSENSITIVE 4; TOC, Translocon at the outer envelope membrane of chloroplasts; TIC, Translocon at the inner envelope membrane of chloroplasts; LTD, Light-harvesting complex translocation deficient; 43, Chloroplast signal recognition particle 43; 54, Chloroplast signal recognition particle 54; Y, Chloroplast signal recognition particle Y; ALB3, Albino 3; GluTR, Glutamyl-tRNA reductase; ALA, 5-aminolevulinic acid; POR, Protochlorophyllide oxidoreductase; Chl a, Chlorophyll a; Chl b, Chlorophyll b

Candidate Homo sapiens genes, from OCR of the figure and alias matching: POR, CHIA, PPCS
